EC 2.1.1.246: [methyl-Co(III) methanol-specific corrinoid protein]:coenzyme M methyltransferase

Class: Transferases (EC 2.-.-.-) > Transferring one-carbon groups (EC 2.1.-.-) > Methyltransferases (EC 2.1.1.-)
Reaction catalysed:
- methyl-Co(III)-[methanol-specific corrinoid protein] + coenzyme M = Co(I)-[methanol-specific corrinoid protein] + methyl-coenzyme M + H(+)
Rhea reactions: methyl-Co(III)-[methanol-specific corrinoid protein] + coenzyme M = Co(I)-[methanol-specific corrinoid protein] + methyl-coenzyme M + H(+) (RHEA:45208)
Comments:
- The enzyme, which is involved in methanogenesis from methanol, catalyzes the transfer of a methyl group from a corrinoid protein (see EC 2.1.1.90), where it is bound to the cobalt cofactor, to coenzyme M, forming the substrate for EC 2.8.4.1, the enzyme that catalyzes the final step in methanogenesis.
- Free methylcob(I)alamin can substitute for the corrinoid protein in vitro.
Cofactors recorded on its proteins: Zn(2+) (2)

Swiss-Prot proteins (2 in 2 organisms):
- Methanosarcina barkeri: mtaA (Q48927)
- Methanosarcina barkeri (strain Fusaro / DSM 804): mtaA (Q48949)
